KLHDC10
Organism: Homo sapiens
Identifier: Q6PID8
Protein name: Kelch domain-containing protein 10

Regulation collected from pathway and interaction resources:
- Binding partners, no direction known: CFTR [HINT, IntAct; PMID 26618866, 29924966]; CUL2 [HINT, SPIKE; PMID 20562859, 33961781]; NUDCD3 [HINT, Lit-BM-17, SPIKE; PMID 20562859, 25036637]; USP7 [SPIKE; PMID 20562859]

Intercellular roles and location: intracellular, transmembrane